MNXR146409: (L-seryl)adenylate synthase

Reaction: diphosphate (MNXM11) + L-seryl-AMP (MNXM726944) = ATP (MNXM3) + L-serine (MNXM737787)
Not balanced or not checked.
Compounds:
- diphosphate (MNXM11; chebi:33019), HO7P2, charge -3, SMILES [H]OP(=O)([O-])OP(=O)([O-])[O-]
- L-seryl-AMP (MNXM726944; seedM:cpd15564)
- ATP (MNXM3; chebi:30616), C10H12N5O13P3, charge -4, SMILES NC1=NC=NC2=C1N=CN2[C@@H]1O[C@H](COP(=O)([O-])OP(=O)([O-])OP(=O)([O-])[O-])[C@@H](O)[C@H]1O
- L-serine (MNXM737787; chebi:33384), C3H7NO3, charge 0, SMILES [NH3+][C@@H](CO)C(=O)[O-]

The same reaction in each source database:
- ModelSEED rxn09245 ((L-seryl)adenylate synthase; SERASr): ATP + L-Serine + H+ = PPi + L-seryl-AMP
